One subsystem of OptFlux repository model iNJ661m, a genome-scale metabolic model of Mycobacterium tuberculosis H37Rv: 35 reactions and 43 genes.

1. catalase, EC 1.11.1.21, 1.11.1.6
   2 Hydrogen-peroxide => 2 H2O + O2  (cytoplasm)
   Genes: katG [Rv1908c]

2. carbon monoxide dehydrogenase acetyl CoA synthase 2
   Carbon-monoxide + 2 ferredoxin-oxidized-24Fe-4S + H2O <=> CO2 + 2 ferredoxin-reduced-24Fe-4S + 2 H  (cytoplasm)
   Genes: Rv0373c and Rv0374c and Rv0375c

3. Cyanide sulfurtransferase, EC 2.8.1.1
   Hydrogen-cyanide + Thiosulfate => H + Sulfite + Thiocyanate  (cytoplasm)
   Genes: sseA [Rv3283]

4. Thiosulfate Sulfurtransferase
   Hydrogen-cyanide + Thiosulfate <=> H + Sulfite + Thiocyanate  (cytoplasm)
   Genes: sseB [Rv2291]

5. cytochrome c reductase ubiquinol 2 protons
   2 Ferricytochrome-c [cytoplasm] + 2 H [cytoplasm] + Ubiquinol [cytoplasm] => 2 Ferrocytochrome-c [cytoplasm] + 2 H [extracellular] + Ubiquinone [cytoplasm]
   Genes: qcrC [Rv2194] and qcrA [Rv2195] and qcrB [Rv2196]

6. cytochrome oxidase bd ubiquinol 8 2 protons
   2 H [cytoplasm] + 0.5 O2 [cytoplasm] + Ubiquinol-8 [cytoplasm] => H2O [cytoplasm] + 2 H [extracellular] + Ubiquinone-8 [cytoplasm]
   Genes: cydC [Rv1620c] and cydD [Rv1621c] and cydB [Rv1622c] and cydA [Rv1623c]

7. cytochrome oxidase bd menaquinol 8 2 protons
   2 H [cytoplasm] + Menaquinol-8 [cytoplasm] + 0.5 O2 [cytoplasm] => H2O [cytoplasm] + 2 H [extracellular] + Menaquinone-8 [cytoplasm]
   Genes: cydC [Rv1620c] and cydD [Rv1621c] and cydB [Rv1622c] and cydA [Rv1623c]

8. Mycobactin Fe transfer
   Iron-II-mycobactin-T <=> Fe2 + mycobactin-T  (cytoplasm)

9. glutathione synthetase, EC 6.3.2.3
   ATP + gamma-L-Glutamyl-L-cysteine + Glycine => ADP + Reduced-glutathione + H + Phosphate  (cytoplasm)

10. mycothiol reductase glutathione exchange
   Oxidized-glutathione + 2 mycothiol-reduced <=> 2 Reduced-glutathione + mycothiol-oxidized-dimer  (cytoplasm)
   Genes: mtr [Rv2855]

11. mycothiol reductase nadp dependent
   2 mycothiol-reduced + Nicotinamide-adenine-dinucleotide-phosphate <=> H + mycothiol-oxidized-dimer + Nicotinamide-adenine-dinucleotide-phosphate-reduced  (cytoplasm)
   Genes: mtr [Rv2855]

12. ferredoxin oxidoreductase, EC 1.18.1.6
   Reduced-adrenal-ferredoxin + 2 Nicotinamide-adenine-dinucleotide-phosphate <=> Oxidized-adrenal-ferredoxin + 2 Nicotinamide-adenine-dinucleotide-phosphate-reduced  (cytoplasm)
   Genes: fprA [Rv3106] or fprB [Rv0886]

13. carbon monoxide dehydrogenase acetyl CoA synthase 2
   Oxidized-adrenal-ferredoxin + 2 Carbon-monoxide + 2 H2O => Reduced-adrenal-ferredoxin + 2 CO2 + 2 H  (cytoplasm)
   Genes: Rv0373c and Rv0374c and Rv0375c

14. ferredoxin oxidoreductase
   Reduced-adrenal-ferredoxin + 2 Nicotinamide-adenine-dinucleotide <=> Oxidized-adrenal-ferredoxin + 2 Nicotinamide-adenine-dinucleotide-reduced  (cytoplasm)
   Genes: fprA [Rv3106] or fprB [Rv0886]

15. mycothiol dependent formaldehyde dehydrogenase
   mycothiol-conjugated-methanol + Nicotinamide-adenine-dinucleotide <=> H + mycothiol-conjugated-aldehyde + Nicotinamide-adenine-dinucleotide-reduced  (cytoplasm)
   Genes: Rv1895

16. mshfaldox hydrolysis Mtb
   H2O + mycothiol-conjugated-aldehyde => Formate + H + mycothiol-reduced  (cytoplasm)

17. Formate hydrogen lyase
   Formate + H => CO2 + H2  (cytoplasm)
   Genes: hycD [Rv0084]

18. formyl coa CoA ligase
   ATP + Coenzyme-A + Formate <=> AMP + Formyl-CoA + Diphosphate  (cytoplasm)

19. formyl coa hydrolase, EC 3.1.2.10
   Formyl-CoA + H2O => Coenzyme-A + Formate + H  (cytoplasm)
   Genes: tesB2 [Rv2605c]

20. conjugated mycothiol synthesis
   bimane + mycothiol-reduced => bimane-conjugated-mycothiol-mtb + 2 H  (cytoplasm)

21. conjugated glutathione amidase Mtb
   bimane-conjugated-mycothiol-mtb + H2O => acetyl-cystine-bimane + 1D-myo-inositol-2-deoxy-D-glucopyranoside  (cytoplasm)
   Genes: mca [Rv1082]

22. cys 1D myo inositol 2 deoxy D glucopyranoside synthase
   ATP + L-Cysteine + 1D-myo-inositol-2-deoxy-D-glucopyranoside => AMP + cys-1D-myo-inositol-2-deoxy-D-glucopyranoside + 2 H + Diphosphate  (cytoplasm)
   Genes: mshC [Rv2130c]

23. mycothiol synthase
   Acetyl-CoA + cys-1D-myo-inositol-2-deoxy-D-glucopyranoside => Coenzyme-A + mycothiol-reduced  (cytoplasm)
   Genes: mshD [Rv0819]

24. NADH dehydrogenase
   H + Nicotinamide-adenine-dinucleotide-reduced + Ubiquinone <=> Nicotinamide-adenine-dinucleotide + Ubiquinol  (cytoplasm)
   Genes: Rv0082 and nuoA [Rv3145] and nuoB [Rv3146] and nuoC [Rv3147] and nuoD [Rv3148] and nuoE [Rv3149] and nuoF [Rv3150] and nuoH [Rv3152] and nuoI [Rv3153] and nuoJ [Rv3154] and nuoK [Rv3155] and nuoL [Rv3156] and nuoM [Rv3157] and nuoN [Rv3158]

25. aldehyde dehydrogenase formaldehyde NAD, EC 1.2.1.46
   Formaldehyde + H2O + Nicotinamide-adenine-dinucleotide => Formate + 2 H + Nicotinamide-adenine-dinucleotide-reduced  (cytoplasm)
   Genes: mscR [Rv2259] or Rv1895 or adhC [Rv3045]

26. NADH dehydrogenase ubiquinone 8
   H + Nicotinamide-adenine-dinucleotide-reduced + Ubiquinone-8 => Nicotinamide-adenine-dinucleotide + Ubiquinol-8  (cytoplasm)
   Genes: Rv0082 and nuoA [Rv3145] and nuoB [Rv3146] and nuoC [Rv3147] and nuoD [Rv3148] and nuoE [Rv3149] and nuoF [Rv3150] and nuoH [Rv3152] and nuoI [Rv3153] and nuoJ [Rv3154] and nuoK [Rv3155] and nuoL [Rv3156] and nuoM [Rv3157] and nuoN [Rv3158]

27. ferredoxin oxidoreductase
   Reduced-ferredoxin + Nicotinamide-adenine-dinucleotide-phosphate <=> Oxidized-ferredoxin + H + Nicotinamide-adenine-dinucleotide-phosphate-reduced  (cytoplasm)
   Genes: Rv2454c and Rv2455c

28. Quinone reductase
   H + Nicotinamide-adenine-dinucleotide-phosphate-reduced + Ubiquinone <=> Nicotinamide-adenine-dinucleotide-phosphate + Ubiquinol  (cytoplasm)
   Genes: Rv3777

29. 1D myo inositol 2 Acetamido 2 deoxy D glucopyranoside synthesis
   N-Acetyl-D-glucosamine + 1D-myo-Inositol-1-phosphate => 1D-myo-inositol-2-Acetamido-2-deoxy-D-glucopyranoside + Phosphate  (cytoplasm)
   Genes: mshA [Rv0486]

30. 1D myo inositol 2 Acetamido 2 deoxy D glucopyranoside deacetylase
   H2O + 1D-myo-inositol-2-Acetamido-2-deoxy-D-glucopyranoside => Acetate + 1D-myo-inositol-2-deoxy-D-glucopyranoside  (cytoplasm)
   Genes: mshB [Rv1170]

31. peroxynitrite formation spontanous
   Nitric-oxide + Superoxide-anion => Nitrate  (cytoplasm)

32. Peroxidase multiple substrates, EC 1.11.1.21, 1.11.1.6, 1.11.1.7
   Hydrogen-peroxide + Methanol => Formaldehyde + 2 H2O  (cytoplasm)
   Genes: katG [Rv1908c]

33. carboxymycobactin Fe3 loading
   carboxymycobactin-T-R8-carbon-final-carbon-is-carboxyl-group [cytoplasm] + Fe3 [extracellular] => iron-III-chelated-carboxymycobactin-T-R8-carbon-final-carbon-is-carboxyl-group [cytoplasm]

34. carboxymycobactin Fe3 unloading
   iron-III-chelated-carboxymycobactin-T-R8-carbon-final-carbon-is-carboxyl-group => carboxymycobactin-T-R8-carbon-final-carbon-is-carboxyl-group + Fe3  (cytoplasm)

35. Fe III reduction
   Flavin-adenine-dinucleotide-reduced + 2 Fe3 => Flavin-adenine-dinucleotide-oxidized + 2 Fe2 + 2 H  (cytoplasm)

Subsystem: Redox Metabolism